MNXR172790: reaction in the MetaNetX namespace

Reaction: NADH (MNXM10) + AKR4C8 (MNXM1100159) = Enzyme-ligand complex (MNXM162296)
Not balanced or not checked.
Compounds:
- NADH (MNXM10; chebi:57945), C21H27N7O14P2, charge -2, SMILES NC(=O)C1=CN([C@@H]2O[C@H](COP(=O)([O-])OP(=O)([O-])OC[C@H]3O[C@@H](N4C=NC5=C4N=CN=C5N)[C@H](O)[C@@H]3O)[C@@H](O)[C@H]2O)C=CC1
- AKR4C8 (MNXM1100159; sabiorkM:31017)
- Enzyme-ligand complex (MNXM162296; sabiorkM:29030)
EC numbers: 1.1.1

The same reaction in each source database:
- SABIO-RK 15000: NADH + AKR4C8 = Enzyme-ligand complex
